MNXR168014: reaction in the MetaNetX namespace

Reaction: ethanolamine + 1-(1Z-octadecenyl)-2-(4Z,7Z,10Z,13Z,16Z,19Z-docosahexaenoyl)-sn-glycero-3-phospho-L-serine = 1-(1Z-octadecenyl)-2-(4Z,7Z,10Z,13Z,16Z,19Z-docosahexaenoyl)-sn-glycero-3-phosphoethanolamine + L-serine
Mass and charge balanced.
Compounds:
- ethanolamine (MNXM218; chebi:57603), C2H8NO, charge 1, SMILES [NH3+]CCO
- 1-(1Z-octadecenyl)-2-(4Z,7Z,10Z,13Z,16Z,19Z-docosahexaenoyl)-sn-glycero-3-phospho-L-serine (MNXM79557; chebi:78264), C46H77NO9P, charge -1, SMILES CC/C=C\C/C=C\C/C=C\C/C=C\C/C=C\C/C=C\CCC(=O)O[C@H](CO/C=C\CCCCCCCCCCCCCCCC)COP(=O)([O-])OC[C@H]([NH3+])C(=O)[O-]
- 1-(1Z-octadecenyl)-2-(4Z,7Z,10Z,13Z,16Z,19Z-docosahexaenoyl)-sn-glycero-3-phosphoethanolamine (MNXM72880; chebi:78263), C45H78NO7P, charge 0, SMILES CC/C=C\C/C=C\C/C=C\C/C=C\C/C=C\C/C=C\CCC(=O)O[C@H](CO/C=C\CCCCCCCCCCCCCCCC)COP(=O)([O-])OCC[NH3+]
- L-serine (MNXM737787; chebi:33384), C3H7NO3, charge 0, SMILES [NH3+][C@@H](CO)C(=O)[O-]

The same reaction in each source database:
- Rhea 41496: 1-(1Z-octadecenyl)-2-(4Z,7Z,10Z,13Z,16Z,19Z-docosahexaenoyl)-sn-glycero-3-phosphoethanolamine + L-serine = 1-(1Z-octadecenyl)-2-(4Z,7Z,10Z,13Z,16Z,19Z-docosahexaenoyl)-sn-glycero-3-phospho-L-serine + ethanolamine
